Curated chemical-gene interactions, Comparative Toxicogenomics Database
Organism: Pusa sibirica

The compound results in increased expression of mRNA:
- AHR (PMID 16111922)

Compound: 2,3,4,7,8-pentachlorodibenzofuran (MeSH C038890)
